Ulm24, Flavin-dependent halogenase (MITE MITE0000350; uniprot A0A2D3E318, genpept ATU31801.1)

Organism: Streptomyces sp. KCB13F003
Cluster: ulleungmycin A (MIBiG BGC0001814)
Cofactors: FAD
Auxiliary enzymes: Ulm26 (Flavin reductase)

Reaction 1: halogenation. 5-halogenation of L-tryptophan in the ulleungmycin pathway. Exact occurrence of halogenation in the pathway currently undefined.
  N[C@@H](Cc1c[nH]c2ccccc12)C(=O)O => N[C@@H](Cc1c[nH]c2ccc(Cl)cc12)C(=O)O (Halogenation of free-floating tryptophan as precursor used in the ulleungmycin pathway.)
  reaction SMARTS: [#7:1]\[#6@:2](-[#6:13]=[#8:14])-[#6:3]-[#6:4]1:[#6:8]2:[#6:9]:[#6:10]:[#6:11]:[#6:12]:[#6:7]:2:[#7:6]:[#6:5]:1>>[#7:1]\[#6@:2](-[#6:13]=[#8:14])-[#6:3]-[#6:4]1:[#6:8]2:[#6:9]:[#6:10](-[Cl]):[#6:11]:[#6:12]:[#6:7]:2:[#7:6]:[#6:5]:1
  evidence: Inference from genomic data and chemical structure; doi:10.1021/acs.jnatprod.7b00660

References: doi:10.1021/acs.jnatprod.7b00660